Pathway: AMP biosynthesis via de novo pathway
Organism: Streptococcus thermophilus (strain ATCC BAA-250 / LMG 18311)

Class: Purine metabolism

Sub-pathway: AMP from IMP
Step 1 of 2: Adenylosuccinate synthetase, gene purA (stu1940), UniProt Q5M2A7, EC 6.3.4.4
  IMP + L-aspartate + GTP = N(6)-(1,2-dicarboxyethyl)-AMP + GDP + phosphate + 2 H(+) [RHEA:15753]
  Cofactors: Mg(2+)
  Location: Cytoplasm
  Evidence for the pathway: by sequence model
